# hsa-miR-4763-3p

Organism: Mus musculus
Source: miRTarBase
Content: experimentally tested microRNA to target interactions; genes are those of the organism named

Weak evidence from HITS-CLIP聽, PMID 24038734 (4):
Gnl1 Hmox1 Rgs4 Serpine1
